MNXR165286: reaction in the MetaNetX namespace

Reaction: a reduced two electron carrier + furostanol-26-alcohol = 16alpha,22,26-trihydroxycholesterol + Acceptor
Not balanced or not checked.
Compounds:
- a reduced two electron carrier (MNXM36; metacycM:Donor-H2), H4*, charge 0, SMILES [H][*]([H])([H])[H]
- furostanol-26-alcohol (MNXM512159; metacycM:CPD-18646), C27H44O4, charge 0, SMILES CC(CO)CCC1(O)O[C@H]2CC3[C@@H]4CC=C5C[C@@H](O)CC[C@]5(C)[C@H]4CC[C@]3(C)C2[C@@H]1C
- 16alpha,22,26-trihydroxycholesterol (MNXM819457; metacycM:CPD-22277), C27H46O4, charge 0, SMILES CC(CO)CC[C@@H](O)[C@@H](C)[C@H]1[C@H](O)C[C@H]2[C@@H]3CC=C4C[C@@H](O)CC[C@]4(C)[C@H]3CC[C@]12C
- Acceptor (MNXM8975; keggC:C00028)

The same reaction in each source database:
- MetaCyc RXN18C3-237: 16alpha,22,26-trihydroxycholesterol + an oxidized electron carrier => furostanol-26-alcohol + a reduced two electron carrier
